Protein: OCLN (occludin)
Species: Homo sapiens
Database: PhosphoSitePlus regulatory sites
Protein type: Cell adhesion; Membrane protein, integral; Membrane protein, multi-pass; Motility/polarity/chemotaxis
UniProt: Q16625

Modified sites with a known effect (11):
- Y398 phosphorylation: KRTEQDHyETDYTTG | function: molecular association, regulation; intracellular localization | protein binding: ZO1 (induced) | PMID 19017651
- T400 phosphorylation: TEQDHYEtDYTTGGE | function: molecular association, regulation | protein binding: occludin (disrupted); ZO2 (disrupted) | note: . Phosphorylation affects occludin solubility and regulates assembly/disassembly of TJ proteins | PMID 23758859
- Y402 phosphorylation: QDHYETDyTTGGESC | function: molecular association, regulation; intracellular localization | protein binding: ZO1 (induced) | PMID 19017651
- T403 phosphorylation: DHYETDYtTGGESCD | function: intracellular localization | PMID 19114660
- T404 phosphorylation: HYETDYTtGGESCDE | function: molecular association, regulation; intracellular localization | protein binding: occludin (disrupted); ZO2 (disrupted) | note: . Phosphorylation affects occludin solubility and regulates assembly/disassembly of TJ proteins | PMID 19114660; 23758859
- S408 phosphorylation: DYTTGGEsCDELEED | function: molecular association, regulation; intracellular localization | protein binding: ZO1 (disrupted); occludin (disrupted); occludin (induced); Claudin-1 (disrupted); ZO2 (disrupted); Claudin-2 (disrupted) | note: homo dimerization of occludin; . Phosphorylation affects occludin solubility and regulates assembly/disassembly of TJ proteins | PMID 21536752; 23758859
- T424 phosphorylation: IREYPPItSDQQRQL | domain Occludin_ELL | function: intracellular localization | note: facilitates assembly of occludin into tight junction | PMID 21545357
- T438 phosphorylation: LYKRNFDtGLQEYKS | domain Occludin_ELL | function: intracellular localization | note: facilitates assembly of occludin into tight junction | PMID 21545357
- S471 phosphorylation: LDDYREEsEEYMAAA | domain Occludin_ELL | process: cell growth, induced | note: size reductive proliferation after cell contact and bicellular and tricellular tite junction (TJ) maturation, TJ assembly and barrier formation | PMID 27185880
- Y474 phosphorylation: YREESEEyMAAADEY | domain Occludin_ELL | function: molecular association, regulation | process: cell motility, altered | protein binding: PIK3R1 (induced) | PMID 20152177
- S490 phosphorylation: RLKQVKGsADYKSKK | domain Occludin_ELL | function: protein degradation; molecular association, regulation; ubiquitination; intracellular localization | process: cell cycle regulation; endocytosis, altered; cell growth, induced; cytoskeletal reorganization | protein binding: ZO1 (disrupted); Hrs (induced); ITCH (induced); epsin 1 (induced); EPS15 (induced) | note: alters ZO-1 distribution/ degradation of tight juction protein in a p75NTR-dependent manner | PMID 19125584; 19478092; 21757728; 22438576; 31073629; 31553086
